Organism: Homo sapiens

Subunits:
Ski oncogene (SKI, UniProt P12755). May play a role in terminal differentiation of skeletal muscle cells but not in the determination of cells to the myogenic lineage. Functions as a repressor of TGF-beta signaling.
Ski-like protein (SKIL, UniProt P12757). May have regulatory role in cell division or differentiation in response to extracellular signals.
Mothers against decapentaplegic homolog 4 (SMAD4, UniProt Q13485). In muscle physiology, plays a central role in the balance between atrophy and hypertrophy. When recruited by MSTN, promotes atrophy response via phosphorylated SMAD2/4. MSTN decrease causes SMAD4 release and subsequent recruitment by the BMP pathway to promote hypertrophy via phosphorylated SMAD1/5/8. Acts synergistically with SMAD1 and YY1 in bone morphogenetic protein (BMP)-mediated cardiac-specific gene expression. Binds to SMAD binding elements (SBEs) (5'-GTCT/AGAC-3') within BMP response element (BMPRE) of cardiac activating regions (By similarity). Common SMAD (co-SMAD) is the coactivator and mediator of signal transduction by TGF-beta (transforming growth factor). Component of the heterotrimeric SMAD2/SMAD3-SMAD4 complex that forms in the nucleus and is required for the TGF-mediated signaling. Promotes binding of the SMAD2/SMAD4/FAST-1 complex to DNA and provides an activation function required for SMAD1 or SMAD2 to stimulate transcription. Component of the multimeric SMAD3/SMAD4/JUN/FOS complex which forms at the AP1 promoter site; required for synergistic transcriptional activity in response to TGF-beta. May act as a tumor suppressor. Positively regulates PDPK1 kinase activity by stimulating its dissociation from the 14-3-3 protein YWHAQ which acts as a negative regulator.

Enzyme or complex: SMAD4-SNO-SKI complex